# Caprolactam degradation
KEGG reference pathway map00930
Class: Metabolism > Xenobiotics biodegradation and metabolism

## Reactions
  Cyclohexylsulfamate => Cyclohexylamine. Reaction R02564: Cyclohexylsulfamate + H2O <=> Cyclohexylamine + Sulfate [EC 3.10.1.2]. Enzyme: cyclamate sulfohydrolase.
  Cyclohexylamine => Cyclohexanone. Reaction R02233: Cyclohexylamine + Oxygen + H2O <=> Cyclohexanone + Hydrogen peroxide + Ammonia [EC 1.4.3.12]. Enzyme: cyclohexylamine oxidase.
  Cyclohexanone => epsilon-Caprolactone. Reaction R02231: Cyclohexanone + Oxygen + NADPH + H+ <=> epsilon-Caprolactone + NADP+ + H2O [EC 1.14.13.22]. Catalysed by cyclohexanone monooxygenase (chnB, K03379).
  epsilon-Caprolactone => 6-Hydroxyhexanoic acid. Reaction R03751: epsilon-Caprolactone + H2O <=> 6-Hydroxyhexanoic acid [EC 3.1.1.17, 3.1.1.83]. Catalysed by gluconolactonase (gnl, RGN, K01053); epsilon-lactone hydrolase (mlhB, chnC, K14731). Genes: human RGN.
  6-Hydroxyhexanoic acid => Adipate semialdehyde. Reaction R05231: 6-Hydroxyhexanoic acid + NADP+ <=> Adipate semialdehyde + NADPH + H+ [EC 1.1.1.2]. Catalysed by alcohol dehydrogenase (NADP+) (AKR1A1, adh, K00002). Genes: human AKR1A1; budding yeast ADH7, ADH6; Arabidopsis AKR4C10, AT5G01670.
  Adipate semialdehyde => Adipate. Reaction R05099: Adipate semialdehyde + NADP+ + H2O <=> Adipate + NADPH + H+ [EC 1.2.1.4, 1.2.1.63]. Catalysed by NADP-dependent aldehyde dehydrogenase (aldH, K14519); 6-oxohexanoate dehydrogenase (chnE, K19962).
  Adipate => Adipyl-CoA. Reaction R06944: Adipate + CoA + ATP <=> Adipyl-CoA + AMP + Diphosphate [EC 6.2.1.-].
  Adipyl-CoA => 5-Carboxy-2-pentenoyl-CoA. Reaction R06943: Adipyl-CoA + FAD <=> 5-Carboxy-2-pentenoyl-CoA + FADH2 [EC 1.3.99.-]. Catalysed by acyl-CoA dehydrogenase (DCAA, K06446).
  5-Carboxy-2-pentenoyl-CoA => (3S)-3-Hydroxyadipyl-CoA. Reaction R06942: 5-Carboxy-2-pentenoyl-CoA + H2O <=> (3S)-3-Hydroxyadipyl-CoA [EC 4.2.1.17]. Catalysed by enoyl-CoA hydratase (paaF, echA, K01692); 3-hydroxyacyl-CoA dehydrogenase / enoyl-CoA hydratase / 3-hydroxybutyryl-CoA epimerase (fadJ, K01782); 3-hydroxyacyl-CoA dehydrogenase / enoyl-CoA hydratase / 3-hydroxybutyryl-CoA epimerase / enoyl-CoA isomerase (fadB, K01825); enoyl-CoA hydratase (ECHS1, K07511); enoyl-CoA hydratase / 3-hydroxyacyl-CoA dehydrogenase / 3,2-trans-enoyl-CoA isomerase (EHHADH, K07514); enoyl-CoA hydratase / long-chain 3-hydroxyacyl-CoA dehydrogenase (HADHA, K07515). Genes: human ECHS1, EHHADH, HADHA; Arabidopsis ECHIA; E. coli paaF, fadJ, fadB.
  (3S)-3-Hydroxyadipyl-CoA => 3-Oxoadipyl-CoA. Reaction R06941: (3S)-3-Hydroxyadipyl-CoA + NAD+ <=> 3-Oxoadipyl-CoA + NADH + H+ [EC 1.1.1.157, 1.1.1.35]. Catalysed by 3-hydroxyacyl-CoA dehydrogenase (HADH, K00022); 3-hydroxyacyl-CoA dehydrogenase / enoyl-CoA hydratase / 3-hydroxybutyryl-CoA epimerase (fadJ, K01782); 3-hydroxyacyl-CoA dehydrogenase / enoyl-CoA hydratase / 3-hydroxybutyryl-CoA epimerase / enoyl-CoA isomerase (fadB, K01825); enoyl-CoA hydratase / 3-hydroxyacyl-CoA dehydrogenase / 3,2-trans-enoyl-CoA isomerase (EHHADH, K07514). Genes: human HADH, EHHADH; E. coli fadJ, fadB.
  6-Hydroxyhexanoic acid => Adipate semialdehyde. Reaction R05283: 6-Hydroxyhexanoic acid + NAD+ <=> Adipate semialdehyde + NADH + H+ [EC 1.1.1.258]. Catalysed by 6-hydroxyhexanoate dehydrogenase (chnD, K19961).
  2-Hydroxycyclohexan-1-one <=> Cyclohexane-1,2-dione. Reaction R03278: 2-Hydroxycyclohexan-1-one + NAD+ <=> Cyclohexane-1,2-dione + NADH + H+ [EC 1.1.1.174]. Enzyme: cyclohexane-1,2-diol dehydrogenase.
  Cyclohexane-1,2-dione => Adipate semialdehyde. Reaction R05100: Adipate semialdehyde <=> Cyclohexane-1,2-dione + H2O [EC 3.7.1.11]. Enzyme: cyclohexane-1,2-dione hydrolase.
  2-Hydroxycyclohexan-1-one <=> trans-1,2-Cyclohexanediol. Reaction R03279: trans-1,2-Cyclohexanediol + NAD+ <=> 2-Hydroxycyclohexan-1-one + NADH + H+ [EC 1.1.1.174]. Enzyme: cyclohexane-1,2-diol dehydrogenase.
  2-Hydroxycyclohexan-1-one => 6-Hydroxyhexan-6-olide. Reaction R03281: 2-Hydroxycyclohexan-1-one + Oxygen + NADPH + H+ <=> 6-Hydroxyhexan-6-olide + NADP+ + H2O [EC 1.14.13.66]. Enzyme: 2-hydroxycyclohexanone 2-monooxygenase.
  Reaction R05098: 6-Hydroxyhexan-6-olide <=> Adipate semialdehyde. Non-enzymatic.
  1,8-Diazacyclotetradecane-2,9-dione => N-(6-Aminohexanoyl)-6-aminohexanoate. Reaction R03448: 1,8-Diazacyclotetradecane-2,9-dione + H2O <=> N-(6-Aminohexanoyl)-6-aminohexanoate [EC 3.5.2.12]. Catalysed by 6-aminohexanoate-cyclic-dimer hydrolase (nylA, K01471).
  N-(6-Aminohexanoyl)-6-aminohexanoate => 6-Aminohexanoate. Reaction R00059: N-(6-Aminohexanoyl)-6-aminohexanoate + H2O <=> 2 6-Aminohexanoate [EC 3.5.1.46]. Catalysed by 6-aminohexanoate-oligomer exohydrolase (nylB, K01453).
  6-Aminohexanoate => Adipate semialdehyde. Reaction R05507: 6-Aminohexanoate + 2-Oxoglutarate <=> Adipate semialdehyde + L-Glutamate [EC 2.6.1.116]. Enzyme: 6-aminohexanoate aminotransferase.
  epsilon-Caprolactam => 6-Aminohexanoate. Reaction R05356: epsilon-Caprolactam + H2O <=> 6-Aminohexanoate [EC 3.5.2.-].
  Cyclohexyl isocyanide => N-Cyclohexylformamide. Reaction R05771: N-Cyclohexylformamide <=> Cyclohexyl isocyanide + H2O [EC 4.2.1.103]. Catalysed by cyclohexyl-isocyanide hydratase (inhA, K18199).
  N-Cyclohexylformamide => Cyclohexylamine. Reaction R06940: N-Cyclohexylformamide + H2O <=> Cyclohexylamine + Formate [EC 3.5.1.-].
  2-Hydroxycyclohexan-1-one <=> cis-1,2-Cyclohexanediol. Reaction R06621: cis-1,2-Cyclohexanediol + NAD+ <=> 2-Hydroxycyclohexan-1-one + NADH [EC 1.1.1.174]. Enzyme: cyclohexane-1,2-diol dehydrogenase.
  Cyclohexane => Cyclohexanol. Reaction R06945: Cyclohexane + Oxygen + NADH + H+ <=> Cyclohexanol + NAD+ + H2O [EC 1.14.15.3, 1.14.13.-]. Catalysed by alkane 1-monooxygenase (alkB1_2, alkM, K00496).
  Cyclohexanol <=> Cyclohexanone. Reaction R02229: Cyclohexanone + NADH + H+ <=> Cyclohexanol + NAD+ [EC 1.1.1.163, 1.1.1.245]. Catalysed by cyclopentanol dehydrogenase (cpnA, K17754); cyclohexanol dehydrogenase (chnA, K19960).
  6-Aminohexanoate cyclic oligomer => [N-(6-Aminohexanoyl)]n. Reaction R10978: 6-Aminohexanoate cyclic oligomer + H2O <=> [N-(6-Aminohexanoyl)]n [EC 3.5.1.117]. Catalysed by 6-aminohexanoate-oligomer endohydrolase (nylC, K19963).
  Reaction R10979: [N-(6-Aminohexanoyl)]n <=> N-(6-Aminohexanoyl)-6-aminohexanoate [EC 3.5.1.117, 3.5.1.46]. Catalysed by 6-aminohexanoate-oligomer exohydrolase (nylB, K01453); 6-aminohexanoate-oligomer endohydrolase (nylC, K19963).

## Related pathways
  Benzoate degradation (map00362)

## Cross-references
  GO: 0019384
  UMBBD: cap chx

## References
  Parke D et al. Cloning and genetic characterization of dca genes required for beta-oxidation of straight-chain dicarboxylic acids in Acinetobacter sp. strain ADP1. Appl Environ Microbiol 67:4817-27 (2001) doi:10.1128/AEM.67.10.4817-4827.2001
  Campbell JW et al. A new Escherichia coli metabolic competency: growth on fatty acids by a novel anaerobic beta-oxidation pathway. Mol Microbiol 47:793-805 (2003) doi:10.1046/j.1365-2958.2003.03341.x
  Brzostowicz PC et al. Proposed involvement of a soluble methane monooxygenase homologue in the cyclohexane-dependent growth of a new Brachymonas species. Environ Microbiol 7:179-90 (2005) doi:10.1111/j.1462-2920.2004.00681.x
  PubMed ids linked to this entry: 11571189, 12535077, 15658985
